Organism: Homo sapiens

Regulation collected from pathway and interaction resources:
- NFKB1 (Nuclear factor NF-kappa-B p105 subunit) represses transcription of [this gene product] [TransmiR; PMID 24418602]

Target: hsa-miR-340-5p
Identifier: MIMAT0004692